Organism: Escherichia coli K-12 MG1655
Source: RegulonDB 14.5
Location: 3277002-3277801, forward strand
Promoter sequences: the transcription start is the capital letter

Genes in order:
1. prlF (b3129): antitoxin PrlF
2. yhaV (b3130): ribosome-dependent mRNA interferase toxin YhaV

Transcription units:
- prlF, yhaV, from promoter sohAp (sigma70), start -30 from prlF, sequence agcccccacgtccattaataatgcatttgcattaccttagttcaagcttataatttgagcAgaaaacaggctgtaaaagga. Strong evidence, PMID 17706670.

Operon: sohA-yhaV
